Schematic diagram for a proposed molecular mechanism of CFH regulation in lung cancers
Upregulation of Complement Factor H by SOCS-1/3–STAT4 in Lung Cancer. Yeon-Hee Yoon, et al. Cancers (Basel). 2019 Apr;11(4):471. PMC6520728, F6

Schematic diagram for a proposed molecular mechanism of CFH regulation in lung cancers. STATs are phosphorylated by JAKs and other tyrosine kinases. Phosphorylated STATs translocate to the nucleus and drive transcription of target genes. Activated STATs are negatively regulated by SOCS family proteins, phosphatases, and PIAS proteins. The current study demonstrated that constitutively phosphorylated STAT4 directly binds to the CFH promoter and drives the transcription of CFH. However, for some reason, such as epigenetic modification excluding promoter methylation, the expression of SOCS was low in lung cancer, resulting in no negative feedback of the JAK/STAT pathway, causing the overexpression of CFH. The promoter regions of the SOCS family were unmethylated in both normal and lung cancer cells, indicating that methylation is not involved in differential regulation of SOCS family expression in lung cancer. Instead, the methylation status was significantly different in the regulatory region of STAT4; as a result, CFH is overexpressed. Consequently, CFH overexpression is due to the regulatory imbalance in the JAK–STAT–SOCS signaling pathway. In particular, the action of constitutively phosphorylated STAT4 and silenced SOCS family plays an important role in lung cancer.

Automatic matches of the figure's words to Homo sapiens gene names (unchecked): SOCS1, SOCS3, STAT4, CFH
Automatic matches of the figure's words to Mus musculus gene names (unchecked): Socs1, Socs3, Stat4, Cfh
